Organism: Homo sapiens
Location: Membrane; Multi-pass membrane protein
General function: Involved in ion channel activity
Specific function: Mediates the voltage-dependent proton permeability of excitable membranes. Forms a proton-selective channel through which protons may pass in accordance with their electrochemical gradient. Proton efflux, accompanied by membrane depolarization, facilitates acute production of reactive oxygen species in phagocytosis
Domains: Ion_trans (PF00520)

## Associated metabolites
Hydrogen

## Gene Ontology
Component: cell part; membrane
Function: ion channel activity; ion transmembrane transporter activity; substrate-specific transmembrane transporter activity; transmembrane transporter activity; transporter activity
Process: establishment of localization; transport; ion transport; transmembrane transport

## References
PMID 15489334, PMID 16541075, PMID 12975309, PMID 16554753

Protein: Voltage-gated hydrogen channel 1 (gene HVCN1, UniProt Q96D96, HMDBP10927, locus 12q24.11); also called HV1, Hydrogen voltage-gated channel 1, Voltage sensor domain-only protein